Regulon: DtxR regulon
Species: Clostridium nexile DSM 1787
Database: RegPrecise 3
Biological process: Metal homeostasis
Effector: New effector
Regulator family: DtxR
Regulator locus tag: CLONEX_03800, CLONEX_00478
Regulog: DtxR - Clostridia-3
Regulator type: Transcription factor
Regulation mode: repressor
Size: 12 genes in 2 operons
Method: comparative genomics reconstruction; positions are relative to the first gene's start codon

Regulated operons:
Operon PF09605-COG0619-COG1123-COG1132-COG2274-dtxR
  Site: GGTTAGTTTTAGCTAACC at -50 (score 6.5)
  PF09605 (CLONEX_00483): Hypothetical bacterial integral membrane protein (Trep_Strep)
  COG0619 (CLONEX_00482): ABC-type cobalt transport system, permease component CbiQ and related transporters
  COG1123 (CLONEX_00481): ATPase components of various ABC-type transport systems, contain duplicated ATPase
  COG1132 (CLONEX_00480): ABC-type multidrug transport system, ATPase and permease components
  COG2274 (CLONEX_00479): ABC-type bacteriocin/lantibiotic exporters, contain an N-terminal double-glycine peptidase domain
  dtxR (CLONEX_00478): Putative metal-dependent transcriptional regulator, DtxR family
Operon COG1132-COG2274-COG1123-COG0619-PF09605-dtxR
  Site: GGTTAGTTTTTTCTAACT at -37 (score 6.2)
  COG1132 (CLONEX_03805): ABC-type multidrug transport system, ATPase and permease components
  COG2274 (CLONEX_03804): ABC-type bacteriocin/lantibiotic exporters, contain an N-terminal double-glycine peptidase domain
  COG1123 (CLONEX_03803): ATPase components of various ABC-type transport systems, contain duplicated ATPase
  COG0619 (CLONEX_03802): ABC-type cobalt transport system, permease component CbiQ and related transporters
  PF09605 (CLONEX_03801): Hypothetical bacterial integral membrane protein (Trep_Strep)
  dtxR (CLONEX_03800): Putative metal-dependent transcriptional regulator, DtxR family
